MNXR144170: reaction in the MetaNetX namespace

Reaction: di-trans,octa-cis-undecaprenyl diphosphate + di-trans,octa-cis-undecaprenyl phosphate + a peptidoglycan-major wall teichoic acid complex (B. subtilis 168) = di-trans,octa-cis-undecaprenyl diphospho-[N-acetyl-alpha-D-glucosaminyl-(1->4)]-N-acetyl-alpha-D-muramoyl-L-alanyl-D-glutamyl-meso-2,6-diaminopimeloyl-D-alanyl-D-alanine + a polyisoprenyl-major wall teichoic acid (B. subtilis 168) + H2O
Not balanced or not checked.
Compounds:
- di-trans,octa-cis-undecaprenyl diphosphate (MNXM1364683; chebi:58405), C55H89O7P2, charge -3, SMILES CC(C)=CCC/C(C)=C/CC/C(C)=C/CC/C(C)=C\CC/C(C)=C\CC/C(C)=C\CC/C(C)=C\CC/C(C)=C\CC/C(C)=C\CC/C(C)=C\CC/C(C)=C\COP(=O)([O-])OP(=O)([O-])[O-]
- di-trans,octa-cis-undecaprenyl phosphate (MNXM1372532; chebi:60392), C55H89O4P, charge -2, SMILES CC(C)=CCC/C(C)=C/CC/C(C)=C/CC/C(C)=C\CC/C(C)=C\CC/C(C)=C\CC/C(C)=C\CC/C(C)=C\CC/C(C)=C\CC/C(C)=C\CC/C(C)=C\COP(=O)([O-])[O-]
- a peptidoglycan-major wall teichoic acid complex (B. subtilis 168) (MNXM166809; metacycM:Gro-P-Teichoic-peptidoglycan), C71H117N11O51P3*, charge -4, SMILES [*]OC[C@H](COP(=O)([O-])OC[C@H](COP(=O)([O-])O[C@H]1[C@H](O)[C@H](NC(C)=O)[C@H](O[C@H]2[C@H](O)[C@@H](NC(C)=O)[C@@H](OP(=O)([O-])OC[C@H]3O[C@H](O)[C@H](NC(C)=O)[C@@H](O[C@H](C)C(=O)N[C@@H](C)C(=O)N[C@H](CCC(=O)N[C@@H](CCC[C@@H]([NH3+])C(=O)[O-])C(=O)N[C@H](C)C(=O)N[C@H](C)C(=O)[O-])C(=O)[O-])[C@@H]3O[C@H]3O[C@H](CO)[C@@H](O)[C@H](O)[C@H]3NC(C)=O)O[C@@H]2CO)O[C@@H]1CO)OC(=O)[C@@H](C)[NH3+])O[C@H]1O[C@H](CO)[C@@H](O)[C@H](O)[C@H]1O
- di-trans,octa-cis-undecaprenyl diphospho-[N-acetyl-alpha-D-glucosaminyl-(1->4)]-N-acetyl-alpha-D-muramoyl-L-alanyl-D-glutamyl-meso-2,6-diaminopimeloyl-D-alanyl-D-alanine (MNXM1370101; chebi:61388), C95H152N8O28P2, charge -4, SMILES CC(=O)N[C@H]1[C@H](O[C@H]2[C@H](O[C@H](C)C(=O)N[C@@H](C)C(=O)N[C@H](CCC(=O)N[C@@H](CCC[C@@H]([NH3+])C(=O)[O-])C(=O)N[C@H](C)C(=O)N[C@H](C)C(=O)[O-])C(=O)[O-])[C@@H](NC(C)=O)[C@@H](OP(=O)([O-])OP(=O)([O-])OC/C=C(/C)CC/C=C(/C)CC/C=C(/C)CC/C=C(/C)CC/C=C(/C)CC/C=C(/C)CC/C=C(/C)CC/C=C(/C)CC/C=C(\C)CC/C=C(\C)CCC=C(C)C)O[C@@H]2CO)O[C@H](CO)[C@@H](O)[C@@H]1O
- a polyisoprenyl-major wall teichoic acid (B. subtilis 168) (MNXM7234; metacycM:CPD-75), C86H143N3O33P4*, charge -3, SMILES [*]OC[C@H](COP(=O)([O-])OC[C@H](COP(=O)([O-])O[C@H]1[C@H](O)[C@H](NC(C)=O)[C@H](O[C@H]2[C@H](O)[C@@H](NC(C)=O)[C@@H](OP(=O)([O-])OP(=O)([O-])OC/C=C(/C)CC/C=C(/C)CC/C=C(/C)CC/C=C(/C)CC/C=C(/C)CC/C=C(/C)CC/C=C(/C)CC/C=C(/C)CC/C=C(\C)CC/C=C(\C)CCC=C(C)C)O[C@@H]2CO)O[C@@H]1CO)OC(=O)[C@@H](C)[NH3+])O[C@H]1O[C@H](CO)[C@@H](O)[C@H](O)[C@H]1O
- H2O (WATER; mnx:WATER), H2O, charge 0, SMILES [H]O[H]
EC numbers: 2.7.8.M1

The same reaction in each source database:
- MetaCyc TEICHOICSYN8-RXN: a polyisoprenyl-major wall teichoic acid (B. subtilis 168) + Und-PP-[beta-D-GlcNAc-(1->4)]-MurNAc-L-Ala-gamma-D-Glu-meso-DAP-D-Ala-D-Ala + H2O => a peptidoglycan-major wall teichoic acid complex (B. subtilis 168) + di-trans,octa-cis-undecaprenyl phosphate + di-trans,octa-cis-undecaprenyl diphosphate + 2 H+
